cysteine desulfurase (Cysteine desulfurase, mitochondrial, NFS1, UniProt P25374)

Organism: Saccharomyces cerevisiae S288C
EC: 2.8.1.7
Copies in the complex: 2

Reactions catalysed
L-Cysteine + an [L-cysteine desulfurase] L-cysteine persulfide => an [L-cysteine desulfurase] L-cysteine persulfide + L-Alanine

Function
Catalyzes the removal of elemental sulfur from cysteine to produce alanine. It supplies the inorganic sulfur for iron-sulfur (Fe-S) clusters. Plays a role in both tRNA-processing and mitochondrial metabolism. Involved in the 2-thio-modification of both 5-carboxymethylaminomethyl-2-thiouridine in mitochondrial tRNAs and 5-methoxycarbonylmethyl-2-thiouridine (mcm5s2U) in cytoplasmic tRNAs.